Organisms with evidence: Pedomicrobium sp. ACM 3067, Pseudomonas putida GB-1
Source: MetaCyc
The source copy stores no step order; order and directions below are inferred from shared metabolites.

Reactions in order:
1. 4 Mn2+ + oxygen + 4 H+ => 4 Mn+3 + 2 H2O (EC 1.16.3)
   enzyme: Mn(II) oxidase [Pedomicrobium sp. ACM 3067], encoded by moxA (Q2WCM0)
   enzyme: Mn(II) oxidase [Pseudomonas putida], encoded by mcoA (B0KSN7)
2. 4 Mn+3 + oxygen + 6 H2O => 4 MnIVO2 + 12 H+
   enzyme: Mn(III) oxidase [Pseudomonas putida], encoded by mcoA (B0KSN7)

Genes (2): moxA, mcoA

Pathway name: manganese oxidation II

Identifier: PWY-6592
Pathway class: Manganese Oxidation
Expected taxonomic range: Bacteria
